Relations of Homo sapiens PSMD3 in PhosphoSitePlus, through Pathway Commons

PSMD3 has its phosphorylation controlled by CSNK2A1 [PMID 21406692, 21983960, 24719451, 27251275, 30348842].